iso-bile acids biosynthesis II

Organisms with evidence: Mediterraneibacter gnavus ATCC 29149
Source: MetaCyc
The source copy stores no step order; order and directions below are inferred from shared metabolites.

Reactions in order:
1. deoxycholate + NADP+ => 3-dehydrodeoxycholate + NADPH + H+ (EC 1.1.1.392; RXN-17386)
   enzyme: deoxycholate 3α-dehydrogenase [Mediterraneibacter gnavus ATCC 29149], encoded by RUMGNA_02133
2. 3-dehydrodeoxycholate + NADPH + H+ => isodeoxycholate + NADP+ (EC 1.1.1.393; RXN-17387)
   enzyme: 3-oxo-deoxycholate 3-dehydrogenase [Mediterraneibacter gnavus ATCC 29149], encoded by RUMGNA_00694
3. lithocholate + NADP+ => 3-dehydrolithocholate + NADPH + H+ (EC 1.1.1.392; RXN-12689)
   enzyme: lithocholate 3α-dehydrogenase [Mediterraneibacter gnavus ATCC 29149], encoded by RUMGNA_02133
4. 3-dehydrolithocholate + NADPH + H+ => isolithocholate + NADP+ (EC 1.1.1.393; RXN-17395)
   enzyme: 3-oxo-lithocholate 3-dehydrogenase [Mediterraneibacter gnavus ATCC 29149], encoded by RUMGNA_00694
   enzyme: isolithocholate 3-dehydrogenase, gene not recorded (protein 3 β-hydroxysteroid dehydrogenase)

Genes (2): RUMGNA_02133, RUMGNA_00694

Identifier: PWY-7756
Pathway class: Iso-bile Acid Biosynthesis
Expected taxonomic range: Bacteria
